Candidate Homo sapiens genes, from OCR of the figure and alias matching: ADAM10, NEDD4, FURIN, HDAC1, ATXN1L, NUMB, HEY

Caption: Schematic overview of the Notch signalling pathway and conservation of its components across metazoan lineages. Core components of the pathway are highlighted in green/blue. Conservation of Notch pathway components across selected metazoan groups—Ctenophora, Porifera, Placozoa, Cnidaria (Medusozoa, Anthozoa, Myxozoa), and Bilateria—is shown using colour-coded bars as defined in the figure legend. Figure created using BioRender.com
Paper: The Notch pathway in Metazoa: a comparative analysis across cnidarians and beyond. Alena Lövy, et al. EvoDevo. 2025;16(NA). PMC12166595, F2
Pathway figure: The Notch signalling pathway and conservation of its components across metazoan lineages
